TalR regulon
Salmonella typhimurium LT2, RegPrecise 3

Biological process: L-talarate utilization
Effector: L-talarate
Regulator family: LacI
Regulator locus tag: STM3696
Regulog: TalR - Enterobacteriales
Regulator type: Transcription factor
Regulation mode: repressor
Size: 3 genes in 2 operons
Method: comparative genomics reconstruction; positions are relative to the first gene's start codon

Regulated operons:
Operon talR
  Sites: AAATGATTGCGCTAACATTT at -296 (score 6.7); AAATGATGGCGCTATCATTT at -143 (score 6.7)
  talR (STM3696): Predicted L-talarate-specific transcriptional regulator, LacI family
Operon talD-talP
  Sites: AAATGATAGCGCCATCATTT at -195 (score 6.7); AAATGTTAGCGCAATCATTT at -42 (score 6.7)
  talD (STM3697): L-talarate dehydratase (EC 4.2.1.-)
  talP (STM3698): Probable L-talarate transporter
